pathway: Ascorbate and aldarate metabolism

ModelSEED model template for Gram-positive bacteria, version 7. Each reaction is followed by the functional roles that bring it into a model.

NAD + 2 L-Ascorbate <=> NADH + 3 H+ + 2 Ascorbate radical (rxn00071; conditional)
O2 + 2 L-Ascorbate => 2 H2O + 2 Dehydroascorbate (rxn00028; conditional)
2 GSH + Dehydroascorbate <=> L-Ascorbate + Oxidized glutathione (rxn00821; conditional)
H2O2 + L-Ascorbate <=> 2 H2O + Dehydroascorbate (rxn00444; conditional)
H2O + Dehydroascorbate <=> 2,3-Dioxo-L-gulonate (rxn03275; conditional)
GDP-mannose <=> GDP-L-galactose (rxn00643; conditional)
Phosphate + H+ + GDP-L-galactose <=> GDP + L-Galactose 1-phosphate (rxn07493; conditional)
H2O + L-Galactose 1-phosphate => Phosphate + H+ + L-Galactose (rxn07489; conditional)
NAD + L-Galactose <=> NADH + H+ + L-Galactono-1,4-lactone (rxn07490; conditional)
2 Cytochrome c3+ + L-Galactono-1,4-lactone <=> L-Ascorbate + 3 H+ + 2 Cytochrome c2+ (rxn00443; conditional)
H2O + O2 + L-Ascorbate => 2 H+ + Oxalate + Threonate (rxn00448; conditional)
NAD + Threonate <=> NADH + H+ + 3-Dehydro-L-threonate (rxn02651; conditional)
O2 + L-Inositol => H2O + H+ + Glucuronate (rxn00880; conditional)
  requires: Inositol oxygenase (EC 1.13.99.1)
NAD + L-Arabinose <=> NADH + H+ + L-Arabinono-1,4-lactone (rxn01289; conditional)
  requires: L-arabinose 1-dehydrogenase (EC 1.1.1.46)
H2O + L-Arabinono-1,4-lactone => H+ + L-Arabinonate (rxn01830; conditional)
  requires: L-arabinolactonase (EC 3.1.1.15)
L-Arabinonate => H2O + 2-Dehydro-3-deoxy-D-pentonate (rxn01828; conditional)
  requires: L-arabonate dehydratase (EC 4.2.1.25)
2-Dehydro-3-deoxy-D-pentonate <=> Pyruvate + Glycolaldehyde (rxn01307; conditional)
Pyruvate + Tartronate semialdehyde <=> 2-Dehydro-3-deoxy-D-glucarate (rxn02346; conditional)
  requires: 2-dehydro-3-deoxyglucarate aldolase (EC 4.1.2.20)
2-Dehydro-3-deoxy-D-pentonate => H2O + 2,5-Dioxopentanoate (rxn01633; conditional)
  requires: L-2-keto-3-deoxyarabonate dehydratase (EC 4.2.1.43)
H2O + L-Gulonolactone <=> H+ + Gulonate (rxn02100; conditional)
NADP + L-Gulonolactone <=> NADPH + H+ + Glucurone (rxn02278; conditional)
H2O + Glucurone <=> H+ + Glucuronate (rxn01081; conditional)
O2 + L-Gulonolactone => H2O2 + L-xylo-Hexulonolactone (rxn02279; conditional)
  requires: L-gulono-1,4-lactone oxidase (EC 1.1.3.8)
L-Ascorbate + H+ <=> L-xylo-Hexulonolactone (rxn00449; conditional)
  requires: L-gulono-1,4-lactone oxidase (EC 1.1.3.8)
2 H+ + 2 Ascorbate radical <=> L-Ascorbate + Dehydroascorbate (rxn02280; conditional)
L-Ascorbate + Protein N-pros-phosphohistidine <=> Protein histidine + L-Ascorbate 6-phosphate (rxn07486; conditional)
H2O + L-Ascorbate 6-phosphate => 3-keto-L-gulonate-6-phosphate (rxn07492; conditional)
  requires: Probable L-ascorbate-6-phosphate lactonase UlaG (EC 3.1.1.-) (L-ascorbate utilization protein G) OR L-ascorbate-6-phosphate lactonase UlaG
D-Mucic acid => H2O + 5-Dehydro-4-deoxy-D-glucarate (rxn03887; conditional)
  requires: D-galactarate dehydratase (EC 4.2.1.42)
H+ + 5-Dehydro-4-deoxy-D-glucarate => H2O + CO2 + 2,5-Dioxopentanoate (rxn01634; conditional)
  requires: 5-dehydro-4-deoxyglucarate dehydratase (EC 4.2.1.41)
GDP-mannose <=> GDP-L-gulose (rxn07487; conditional)
GDP-L-gulose <=> GDP-L-galactose (rxn07488; conditional)
H2O + UDPglucuronate <=> UDP + Glucuronate (rxn14144; conditional)
O2 + L-Galactono-1,4-lactone => H2O2 + L-Ascorbate + H+ (rxn00445; conditional)
L-Ascorbate + 2 Cytochrome c3+ <=> 2 H+ + 2 Cytochrome c2+ + Dehydroascorbate (rxn07494; conditional)
D-Glucarate => H2O + 5-Dehydro-4-deoxy-D-glucarate (rxn01989; conditional)
  requires: Glucarate dehydratase (EC 4.2.1.40) OR myo-inosose-2 dehydratase (EC 4.2.1.44)
5-Dehydro-4-deoxy-D-glucarate <=> Pyruvate + Tartronate semialdehyde (rxn01990; conditional)
  requires: 2-dehydro-3-deoxyglucarate aldolase (EC 4.1.2.20)
2 H2O + NAD + Glucurone => NADH + 3 H+ + D-Glucarate (rxn02122; conditional)
  requires: D-Glucuronolactone:NAD+ oxidoreductase (EC 1.2.1.3)
D-Glucarate => H2O + 2-Dehydro-3-deoxy-D-glucarate (rxn07845; conditional)
  requires: Glucarate dehydratase (EC 4.2.1.40)
H2O + L-Galactono-1,4-lactone <=> H+ + L-Galactonate (rxn07495; gapfilling)